Automatic matches of the figure's words to Homo sapiens gene names (unchecked): CARM1, REST, GRIP1, HDAC6, HDAC1

Caption: Comparative model of transcriptional activation of ERα by cognate ligand versus cAMP signaling in the absence of estrogen. Note that in the estrogen-dependent pathway the recruitment of CARM1 to ERα is indirect and mediated by Grip1 whereas upon cAMP signaling and phosphorylation of CARM1 and LSD1 by PKA, at least CARM1 is directly recruited to the unliganded ERα. This signaling crosstalk may favor OHT resistance by rendering some steps OHT-insensitive. Additional AF2-directed coactivators are likely to be involved.
Paper: LSD1 engages a corepressor complex for the activation of the estrogen receptor α by estrogen and cAMP. Marcela A. Bennesch, et al. Nucleic Acids Res. 2016 Oct 14;44(18):8655-8670. PMC5062963, F7
Pathway figure: Comparative model of transcriptional activation of ERA by cognate ligand versus cAMP signaling in the absence of estrogen
